# Topiramate Action Pathway (New) (SMP0125139, PW126677)

Organism: Homo sapiens
Category: Drug Action

## Summary
Topiramate is an anticonvulsant drug used in the control of epilepsy and in the prophylaxis and treatment of migraines. Topiramate is indicated for the following conditions: 1)Monotherapy for partial onset or primary generalized tonic-clonic seizures for patients 2 years of age and above 2)Adjunctive therapy for partial onset seizures or primary generalized tonic-clonic seizures for both adult and pediatric patients above 2 years old 3)Adjunctive therapy for seizures associated with Lennox-Gastaut syndrome in patients above 2 years of age 4)Prophylaxis of migraine in children 12 years of age and older and adults. Topiramate is also used off-label as an adjunct therapy for weight management21 and for mood disorders. A seizure is an abnormal and unregulated electrical discharge occurring in the brain. This leads to transient interruption in brain function, manifested by reduced alertness, abnormal sensations, and focal involuntary movements or convulsions. Topiramate inhibits excitatory neurotransmitter activity by antagonizing AMPA and kainate glutamate receptors on the post synaptic membrane. These receptors are ligand gated ion channels, once bound to glutamate, the allow the influx of sodium ions into the post-synaptic neuron leading to depolarization and neuronal excitation. By antagonizing these glutamate receptors, topiramate prevents depolarization of the post-synaptic receptors. Topiramate may also prevent glutamate release from pre-synaptic neurons. This occurs by topiramate inhibiting voltage gated sodium channels in the presynaptic neuron, these sodium channels are responsible for allow sodium ion influx into the presynaptic neuron and depolarization. Depolarization leads to the opening of L-type voltage gated calcium channels at the neuronal terminal. This leads to the influx of calcium ions which stimulate the release of glutmate via exocytosis. By inhibiting the voltage gates sodium channels, depolarization in the presynaptic neurons is prevented, thus preventing calcium channel activation, calcium influx and glutamate release. Topiramate may also enhance the activity of GABA-A receptors on post synaptic neurons. GABA-A receptors, when activated, lead to the influx of negative chloride ions causing hyperpolarization and neuronal inhibition. Topiramate is a weak inhibitor of carbonic anhydrase; acidosis in the brain has partial protection against seizures by downregulating NMDA receptor activity. NMDA receptor are excitatory since they are ion channels that cause the influx of calcium ions into the neuron. By downregulating NMDA receptors, excitatory activity is reduced. Overall, topiramate functions are to reduce excitatory activity in neurons and enhance inhibitory activity. Most common adverse effects in epilepsy trials included the involvement of the central nervous system (paresthesia, fatigue, cognitive problems, dizziness, somnolence, psychomotor slowing, memory/concentration difficulties, nervousness, confusion), endocrine/metabolism (weight loss, anorexia), respiratory (infection), miscellaneous (fever, flushing).

## Proteins
Gamma-aminobutyric acid receptor subunit alpha-1 (GABRA1, P14867); Gamma-aminobutyric acid receptor subunit beta-2 (GABRB2, P47870); Gamma-aminobutyric acid receptor subunit gamma-2 (GABRG2, P18507); Sodium channel protein type 10 subunit alpha (SCN10A, Q9Y5Y9); Sodium channel subunit beta-1 (SCN1B, Q07699); Voltage-dependent P/Q-type calcium channel subunit alpha-1A (CACNA1A, O00555); Voltage-dependent L-type calcium channel subunit beta-1 (CACNB1, Q02641); Voltage-dependent calcium channel subunit alpha-2/delta-2 (CACNA2D2, Q9NY47); Vesicular glutamate transporter 1 (SLC17A7, Q9P2U7); Glutamate decarboxylase 2 (GAD2, Q05329); Glutaminase

## Genes in the diagram
GRIK2, GRIA1, GRIA2, GLS

## Compounds and other labels in the diagram
Ammonium; Calcium; Carbon dioxide; Chloride ion; L-Glutamine; Pyridoxal 5'-phosphate; Sodium; Topiramate; Water; γ-Aminobutyric acid

## References
PMID 32119417, PMID 2465923, PMID 15489334, PMID 2847710, PMID 25124326, PMID 27789573, PMID 8264558, PMID 11328646, PMID 16924025